RHEA:37987: tocopherol cyclase

Enzyme classification: EC 5.5.1.24, tocopherol cyclase
Equation: delta-tocopherol = 2-methyl-6-phytyl-1,4-benzene-1,4-diol
Left side:
- delta-tocopherol [δ-tocopherol]: CHEBI:47772; formula C27H46O2, charge 0; SMILES Cc1cc(O)cc2c1O[C@](C)(CCC[C@H](C)CCC[C@H](C)CCCC(C)C)CC2
Right side:
- 2-methyl-6-phytyl-1,4-benzene-1,4-diol [(R,R)-2-methyl-6-phytylhydroquinone]: CHEBI:75920; formula C27H46O2, charge 0; SMILES C/C(=C\Cc1cc(O)cc(C)c1O)CCC[C@H](C)CCC[C@H](C)CCCC(C)C
Reaction SMILES (left to right): CC1=C2\O[C@](C)(CCC[C@H](C)CCC[C@H](C)CCCC(C)C)CC\C2=C\C(O)=C\1>>CC1=CC(O)=CC(C/C=C(\C)CCC[C@H](C)CCC[C@H](C)CCCC(C)C)=C1O
Status: approved, chemically balanced.
Gene Ontology function: GO:0009976 tocopherol cyclase activity
Cross-references: MetaCyc RXN-2561; KEGG R07503

Enzymes curated in Swiss-Prot (1 proteins, 1 organisms):
- Arabidopsis thaliana (Mouse-ear cress): VTE1, Tocopherol cyclase, chloroplastic (Q94FY7)

Literature: PMID:12213958, PMID:12913173
